Transcription factor: ZIC1 (Zic family zinc finger 1)
Species: Homo sapiens
Database: CollecTRI
Content: signed transcription factor to target gene interactions collected from curated and text-mined resources

Activated targets (16):
- ABHD14A (abhydrolase domain containing 14A): GEREDB (sign from the factor's usual mode); PMID 14667578
- APOE (apolipoprotein E): DoRothEA-A, ExTRI, NTNU curated; PMID 11038359
- BCL2L13 (BCL2 like 13): TRRUST; PMID 20713527
- CCND1 (cyclin D1): ExTRI, NTNU curated (sign from the factor's usual mode); PMID 22799764
- CDKN1A (cyclin dependent kinase inhibitor 1A): ExTRI, NTNU curated (sign from the factor's usual mode); PMID 22799764
- CDKN1B (cyclin dependent kinase inhibitor 1B): ExTRI, NTNU curated (sign from the factor's usual mode); PMID 22799764
- CTNNB1 (catenin beta 1): ExTRI, NTNU curated (sign from the factor's usual mode); PMID 14706452
- CYP26A1 (cytochrome P450 family 26 subfamily A member 1): GEREDB (sign from the factor's usual mode); PMID 19528322
- DR1 (down-regulator of transcription 1): ExTRI, NTNU curated (sign from the factor's usual mode); PMID 23284303
- EIF3M (eukaryotic translation initiation factor 3 subunit M): TRRUST; PMID 20713527
- JUND (JunD proto-oncogene, AP-1 transcription factor subunit): TRRUST; PMID 20713527
- MYF5 (myogenic factor 5): ExTRI, NTNU curated; PMID 24036067
- TLCD3A (TLC domain containing 3A): TRRUST; PMID 20713527
- WNT1 (Wnt family member 1): GEREDB; PMID 16892174
- WNT4 (Wnt family member 4): GEREDB; PMID 16892174
- WNT8B (Wnt family member 8B): GEREDB; PMID 16892174

Repressed targets (1):
- ATOH1 (atonal bHLH transcription factor 1): ExTRI, GEREDB, NTNU curated; PMID 12642498
